A compound

Properties:
  Formula: C88H97Cl2N9O33
  Exact mass: 1877.5566
  Mol weight: 1879.65

This compound is Teicoplanin A2-3.
KEGG compound C13588
Also called: Teichomycin A2 factor 3

Cross-references:
  CAS: 91032-36-9
  PubChem: 853950
  ChEBI: 34996
  NIKKAJI: J332.126F
